MNXR134370: Gallate:oxygen 4,5-oxidoreductase (decyclizing)

Reaction: 4-Carboxy-2-hydroxyhexa-2,4-dienedioate + 2 H(+) = 3,4,5-trihydroxybenzoate + O2
Mass and charge balanced.
Compounds:
- 4-Carboxy-2-hydroxyhexa-2,4-dienedioate (MNXM1365052; seedM:cpd02717), C7H3O7, charge -3, SMILES O=C([O-])/C=C(/CC(=O)C(=O)[O-])C(=O)[O-]
- H(+) (MNXM1; mnx:PROTON), H, charge 1, SMILES [H+]
- 3,4,5-trihydroxybenzoate (MNXM670; chebi:16918), C7H5O5, charge -1, SMILES O=C([O-])C1=CC(O)=C(O)C(O)=C1
- O2 (MNXM735438; chebi:15379), O2, charge 0, SMILES O=O
EC numbers: 1.13.11.8 (protocatechuate 4,5-dioxygenase)

The same reaction in each source database:
- ModelSEED rxn02533 (Gallate:oxygen 4,5-oxidoreductase (decyclizing); R03550): O2 + Gallate = 2 H+ + 4-Carboxy-2-hydroxyhexa-2,4-dienedioate
